Caption: (A) The probable effect of asperolide A on the Ras/Raf/MEK/ERK signaling pathway; (B) Mechanisms of asperolide A-induced G2/M cell cycle arrest.
Paper: Asperolide A, a Marine-Derived Tetranorditerpenoid, Induces G2/M Arrest in Human NCI-H460 Lung Carcinoma Cells, Is Mediated by p53-p21 Stabilization and Modulated by Ras/Raf/MEK/ERK Signaling Pathway. Cuiting Lv, et al. Mar Drugs. 2013 Feb;11(2):316-331. PMC3640382, Figure 6
Pathway figure: Asperolide A on Ras/Raf/MEK/ERK signaling and G2/M cell cycle arrest
